AAE7, Acetate/butyrate--CoA ligase AAE7 (Arabidopsis thaliana)

Lipid-related gene in the LIPID MAPS Proteome Database (LMP009750). Gene ID 820946. UniProt Q8VZF1.

Synonyms: AC NON-UTILIZING 1; ACN1; acyl-activating enzyme 7
Alternate names: Acetate/butyrate--CoA ligase AAE7
EC Number: 6.2.1.1
Summary: Encodes a peroxisomal protein with acetyl-CoA synthetase activity that is responsible for the activation of acetate for entry into the glyoxylate cycle.
Catalytic Activity: ATP + a carboxylate + CoA = AMP + diphosphate + an acyl-CoA. {ECO:0000269 PubMed:12805634}.
Catalytic Activity: ATP + acetate + CoA = AMP + diphosphate + acetyl-CoA. {ECO:0000269 PubMed:12805634}.
Disruption Phenotype: No visible phenotype under normal growth conditions, but seedlings have a strong decrease in glutamine and are resistant to the toxic acetate analog monofluoroacetic acid. {ECO:0000269 PubMed:14963767, ECO:0000269 PubMed:15533942}.
Function: Peroxisomal acetate/butyrate--CoA ligase that is probably involved in the activation of exogenous acetate for entry into the glyoxylate cycle. May play a role to prevent carbon loss from peroxisomes during lipid mobilization. In vitro, is active with both acetate and butyrate. {ECO:0000269 PubMed:12805634, ECO:0000269 PubMed:15533942, ECO:0000269 PubMed:20863290, ECO:0000269 PubMed:21557725}.
Similarity: Belongs to the ATP-dependent AMP-binding enzyme family. {ECO:0000305}.
Subcellular Location: Peroxisome {ECO:0000269 PubMed:15533942}.
Tissue Specificity: Expressed in roots, leaves, stems, flowers and developing seeds. {ECO:0000269 PubMed:12805634, ECO:0000269 PubMed:15533942}.
BioCyc pathways: acetate conversion to acetyl-CoA; benzoate biosynthesis I (CoA-dependent, beta-oxidative); benzoate degradation II (aerobic and anaerobic); ethanol degradation II
GO function: acetate-CoA ligase activity (IDA); butyrate-CoA ligase activity (IDA)
GO process: acetate metabolic process (IDA); butyrate metabolic process (IDA); glyoxylate cycle (IDA)
GO component: peroxisome (IDA)
Domains: AMP-binding enzyme C-terminal domain; AMP-dependent synthetase/ligase